Estrogenoids contribute to the development of uterine fibroids through alterations in epigenetic pathways [17, 56]
Impact of endocrine disrupting chemicals (EDCs) on epigenetic regulation in the uterus: a narrative review. Yinjing Liang, et al. Reprod Biol Endocrinol. 2025;23(NA). PMC12105221, F2

Estrogenoids contribute to the development of uterine fibroids through alterations in epigenetic pathways [17, 56]. DES exposure activated the PI3K/AKT pathway in cells of MCF-7 and ELT3, in neonatal Eker rats during postnatal days 10, 11, 12, phosphorylating EZH2 at S21 and reducing H3K27Me3, leading to gene reprogramming of PR and IGFBP5, increasing the risk of uterine leiomyoma. Genistein exposure in neonatal Eker rats during postnatal days 10, 11, 12, activated PI3K/AKT signaling, phosphorylating AKT at S473/T308 and S6 at S235/236. This leads to EZH2 phosphorylation at S21, reducing H3K27me3 levels and increasing estrogen-responsive gene expression, promoting uterine leiomyomas. Figure drawn by the author using BioRender based on information in the literature

Candidate Homo sapiens genes, from OCR of the figure and alias matching: DES, IGFBP5, ME3, GDF10
